Possible Homo sapiens genes, matched automatically to the figure's text: GAP43, RABEP1, THBS3, DDR1, AVIL, MYLK3, YWHAG, ITGB5, TPM3, BRK1, CALM1, CAB39, RPH3A, ACTC1, ACTB, LTF, ATP2A2, SYP, CPS1, SNCA, MAP3K9, KDM1A, APLP2, NCK2, PRKCB, LDHB, TRIM33, EP300, AGA, POLR3H, PXN, MDH1, DYNLL1, ZNF844, GDI1, KCNJ4, GRIA3, HAP1, UBE2G2, MTO1, AP2S1, RNGTT, ATP6V1H, POLR2K, SDHC, SDHB, MAPK14, CDC42, POU2F1, GABRB2, UBE2H, CUL1, APC, OGT, RNF7, TAF1, MCHR1, GNAQ, RGS4

Caption: PCA of DEGs in AD. The DEGs are shown in black colored text, while red colored text represents linker proteins that are fetched from the pathway database to extract curated pathways annotation. The “→” indicates activating/catalyzing, while “-|” implies inhibitory activity. Functional interactions and predicted functional interactions have been shown through “-” and “—”, respectively. The network topology/properties are shown as inlet. PCA: Pathway enrichment analysis, DEGs: Differentially expressed genes, AD: Alzheimer’s disease.
Paper: Differential Transcriptome Profiling Unveils Novel Deregulated Gene Signatures Involved in Pathogenesis of Alzheimer’s Disease. Himanshu Narayan Singh, et al. Biomedicines. 2022 Mar;10(3):611. PMC8945049, F4
Pathway figure: Differential Transcriptome Profiling Unveils Novel Deregulated Gene Signatures Involved in Pathogenesis of Alzheimer’s Disease
